Organism: Homo sapiens

Steps (the source gives no order; links and order are inferred where one step's product is used by another):

Step 1
Equation: CCR3/g-alpha-s/g-beta/g-gamma/g-alpha-q + EOTAXIN (CCL11) [extracellular region] => G-alpha-q (GNAQ) + EOTAXIN/CCR3/g-alpha-s/g-beta/g-gamma
Where:
  CCR3/g-alpha-s/g-beta/g-gamma/g-alpha-q = complex of G-alpha-q (GNAQ), G-gamma (GNGT1), CCR3, G-alpha-S (GNAS), G-beta (GNB1)
  EOTAXIN/CCR3/g-alpha-s/g-beta/g-gamma = complex of G-gamma (GNGT1), CCR3, G-alpha-S (GNAS), G-beta (GNB1), EOTAXIN (CCL11)
Next: step 2, step 9

Step 2
Equation: PI3K-gamma (PIK3C2G) => PI3K-gamma (PIK3C2G) {active}
Enzyme or catalyst: EOTAXIN/CCR3/g-alpha-s/g-beta/g-gamma
Next: step 3

Step 3
Equation: FAK (PTK2) => FAK (PTK2) {active}
Enzyme or catalyst: PI3K-gamma (PIK3C2G) {active}
Next: step 4

Step 4
Equation: RAS (HRAS) + guanosine 5`-triphosphate => RAS (HRAS) {active} + nucleoside diphosphate
Enzyme or catalyst: FAK (PTK2) {active}
Next: step 5

Step 5
Equation: RAF1 => RAF1 {active}
Enzyme or catalyst: RAS (HRAS) {active}
Next: step 6

Step 6
Equation: MEK1 (MAP2K1) => MEK1 (MAP2K1) {active}
Enzyme or catalyst: RAF1 {active}
Next: step 7

Step 7
Equation: ERK1 (MAPK3) + ERK2 (MAPK1) => ERK2 (MAPK1) {active} + ERK1 (MAPK3) {active}
Enzyme or catalyst: MEK1 (MAP2K1) {active}
Next: step 8, actin filament stabilization

Step 8
Outputs: ROS {active}
Enzyme or catalyst: ERK2 (MAPK1) {active} | ERK1 (MAPK3) {active}
Where:
  ROS {active} = ROS

Step 9
Equation: phosphatidylinositol phospholipase c, pi-plc (PLCB1) => phosphatidylinositol phospholipase c, pi-plc (PLCB1) {active}
Enzyme or catalyst: G-alpha-q (GNAQ)
Next: step 10

Step 10
Equation: PIP2 => IP3 + DAG
Enzyme or catalyst: phosphatidylinositol phospholipase c, pi-plc (PLCB1) {active}
Next: step 12, step 11

Step 11: Transport
Equation: calcium => calcium [cytoplasm]
Enzyme or catalyst: IP3
Next: step 12

Step 12
Equation: PKC => PKC {active}
Enzyme or catalyst: calcium [cytoplasm] | DAG
Where:
  PKC = any of PKC-alpha (PRKCA), PKC-beta (PRKCB)
  PKC {active} = any of PKC-alpha (PRKCA), PKC-beta (PRKCB)
Next: step 13

Step 13
Equation: 4-enoyl coenzyme a (reduced nicotinamide adenine dinucleotide phosphate) reductase (DECR1) => 4-enoyl coenzyme a (reduced nicotinamide adenine dinucleotide phosphate) reductase (DECR1) {active}
Enzyme or catalyst: PKC {active}
Next: step 14

Step 14
Outputs: ROS {active}
Enzyme or catalyst: 4-enoyl coenzyme a (reduced nicotinamide adenine dinucleotide phosphate) reductase (DECR1) {active}

Step 15
Equation: ROCK2 => ROCK2 {active}
Enzyme or catalyst: ARHA (RHOA) {active}
Next: step 20, step 16, step 18, step 21

Step 16
Equation: MLC2v (MYL2) => MLC2v (MYL2) {active}
Enzyme or catalyst: ROCK2 {active}
Next: step 17, actin filament organization, actin filament stabilization

Step 17
Equation: MLC2v (MYL2) {active} => MLC2v (MYL2)
Enzyme or catalyst: MLCP (PPP1R12B)
Next: step 16

Step 18
Equation: LIM KINASE (LIMK1) => LIM KINASE (LIMK1) {active}
Enzyme or catalyst: ROCK2 {active}
Next: step 19

Step 19
Equation: CFL1 => CFL1 {inactive}
Enzyme or catalyst: LIM KINASE (LIMK1) {active}

Step 20
Equation: ROCK2 {active} => ROCK2 {inactive}
Enzyme or catalyst: Y-27632

Step 21
Equation: MLCP (PPP1R12B) => MLCP (PPP1R12B) {inactive}
Enzyme or catalyst: ROCK2 {active}

Step 22
Equation: ARHA (RHOA) {active} => ARHA (RHOA) {inactive}
Enzyme or catalyst: exoenzyme C3

Genes (23): CCL11, CCR3, CFL1, DECR1, GNAQ, GNAS, GNB1, GNGT1, HRAS, LIMK1, MAP2K1, MAPK1, MAPK3, MYL2, PIK3C2G, PLCB1, PPP1R12B, PRKCA, PRKCB, PTK2, RAF1, RHOA, ROCK2

Name of the pathway: ccr3 signaling in eosinophils
BioCarta (as imported by the Pathway Interaction Database) ccr3pathway

Outcomes:
- actin filament organization: activators (+): MLC2v (MYL2) {active}
- actin filament stabilization: activators (+): CFL1